Carbohydrate degradation in Paracoccus wurundjeri

Class: Carbohydrate degradation

Member: 6-deoxy-6-sulfo-D-galactonolactonase, gene sfcD, UniProt P0DY85, EC 3.1.1.125
  6-deoxy-6-sulfo-D-galactono-1,5-lactone + H2O => 6-deoxy-6-sulfo-D-galactonate + H(+) [RHEA:86347] PMID:40823846
  Cofactors: Ca(2+), Zn(2+)
  Function: Lactonase involved in the degradation of the rare sulfosugar sulfofucose (6-deoxy-6-sulfo-D-galactose) (PubMed:40823846). It catalyzes the second step, the hydrolysis of sulfogalactonolactone (SGalL) to form sulfogalactonate (SGal) (PubMed:40823846).
  Evidence for the pathway: experimental (PMID:40823846)
Member: 2-dehydro-3,6-dideoxy-6-sulfo-D-galactonate aldolase, gene sfcE, UniProt P0DY87, EC 4.1.2.67
  2-dehydro-3,6-dideoxy-6-sulfo-D-galactonate => (2S)-3-sulfolactaldehyde + pyruvate [RHEA:86355] PMID:40823846
  Cofactors: Mg(2+)
  Function: Aldolase involved in the degradation of the rare sulfosugar sulfofucose (6-deoxy-6-sulfo-D-galactose) (PubMed:40823846). It catalyzes the fourth step, the retro-aldol cleavage of 3-deoxy-2-ketosulfogalactonate (KDSGal) to yield S-sulfolactaldehyde (SLA) and pyruvate (PubMed:40823846). The sulfolactaldehyde is likely subsequently degraded into pyruvate and sulfite via a downstream biomineralization pathway (PubMed:40823846).
  Evidence for the pathway: experimental (PMID:40823846)
Member: 6-deoxy-6-sulfo-D-galactonate dehydratase, gene sfcF, UniProt P0DY86, EC 4.2.1.185
  6-deoxy-6-sulfo-D-galactonate => 2-dehydro-3,6-dideoxy-6-sulfo-D-galactonate + H2O [RHEA:86351] PMID:40823846
  Cofactors: Mg(2+)
  Function: Dehydratase involved in the degradation of the rare sulfosugar sulfofucose (6-deoxy-6-sulfo-D-galactose) (PubMed:40823846). It catalyzes the third step, the dehydration of sulfogalactonate (SGal) to 3-deoxy-2-ketosulfogalactonate (KDSGal) (PubMed:40823846).
  Evidence for the pathway: experimental (PMID:40823846)
Member: Sulfofucose 1-dehydrogenase, gene sfcH, UniProt P0DY84, EC 1.1.1.444
  6-sulfo-D-fucose + NAD(+) => 6-deoxy-6-sulfo-D-galactono-1,5-lactone + NADH + H(+) [RHEA:86343] PMID:40823846
  Evidence for the pathway: experimental (PMID:40823846)
